Kinetic measurements of one enzymatic reaction
Arabidopsis thaliana: threonine synthase (EC 4.2.3.1).
  - forward direction; recombinant; pH 8.5, 22 °C; Km(O-Phospho-L-homoserine) 3e-05 M, concentration(O-Phospho-L-homoserine) 0 to 0.00025 M, kcat 0.86 s^-1, concentration(S-Adenosyl-L-methionine) 0.0001 M, concentration(unknown compound) 0.005 mg/ml, concentration(Pyridoxal phosphate) 5e-05 M
Arabidopsis thaliana: threonine synthase (EC 4.2.3.1), TS1 (Q9S7B5). Source: Characterization of recombinant Arabidopsis thaliana threonine synthase (PMID 10429206).
  - forward direction; cofactor Pyridoxal phosphate; recombinant; pH 8.5, 22 °C; concentration(O-Phospho-L-homoserine) 0 to 0.00025 M, Km(O-Phospho-L-homoserine) 0.00012 M, concentration(unknown compound) 0.005 mg/ml, kcat 0.04 s^-1, concentration(Pyridoxal phosphate) 5e-05 M
  - forward direction; cofactor Pyridoxal phosphate
  - forward direction; activated by S-Adenosyl-L-methionine; inhibited by AMP; cofactor Pyridoxal phosphate; rate law Mixed inhibition; recombinant; pH 8.5, 22 °C; concentration(Pyridoxal phosphate) 5e-05 M, concentration(unknown compound) 0.005 mg/ml, concentration(S-Adenosyl-L-methionine) 0.0001 M, IC50(AMP) 9.5e-05 M, Ki(AMP) 6.7e-05 M, concentration(O-Phospho-L-homoserine) 0.00025 M
  - forward direction; inhibited by AMP; cofactor Pyridoxal phosphate
  - forward direction; inhibited by (Z)-2-Amino-5-phosphono-3-pentenoic acid; cofactor Pyridoxal phosphate; rate law Competitive inhibition; recombinant; pH 8.5, 22 °C; concentration(O-Phospho-L-homoserine) 0.00025 M, concentration(Pyridoxal phosphate) 5e-05 M, Ki((Z)-2-Amino-5-phosphono-3-pentenoic acid) 1.1e-05 M, concentration(unknown compound) 0.005 mg/ml
  - forward direction; activated by S-Adenosyl-L-methionine; cofactor Pyridoxal phosphate
  - forward direction; activated by S-Adenosyl-L-ethionine; cofactor Pyridoxal phosphate
  - forward direction; activated by Sinefungin; cofactor Pyridoxal phosphate
  - forward direction; activated by 5'-Deoxy-5'-(methylthio)adenosine; cofactor Pyridoxal phosphate
  - forward direction; activated by 5'-Amino-5'-deoxyadenosine; cofactor Pyridoxal phosphate
Beta vulgaris: threonine synthase (EC 4.2.3.1). Source: Threonine synthetase from higher plants: stimulation by S-adenosylmethionine and inhibition by cysteine (PMID 962947).
  - forward direction; tissue leaf; pH 7.3, 30 °C; Km(O-Phospho-L-homoserine) 0.0027 M, concentration(O-Phospho-L-homoserine) 0 to 0.005 M
  - forward direction; tissue leaf; activated by S-Adenosyl-L-methionine; pH 7.3, 30 °C; concentration(O-Phospho-L-homoserine) 0 to 0.005 M, Km(O-Phospho-L-homoserine) 0.0022 M, concentration(S-Adenosyl-L-methionine) 0.0005 M
  - forward direction; tissue leaf; activated by S-Adenosyl-L-methionine; inhibited by Cysteine; pH 7.3, 30 °C; Km(O-Phospho-L-homoserine) 0.0013 M, concentration(Cysteine) 0.001 M, concentration(S-Adenosyl-L-methionine) 0.0005 M, concentration(O-Phospho-L-homoserine) 0 to 0.005 M
Escherichia coli: threonine synthase (EC 4.2.3.1), thrC (P00934). Source: Mechanisms of interaction of Escherichia coli threonine synthase with substrates and inhibitors (PMID 7907888).
  - forward direction; cofactor Pyridoxal phosphate; recombinant; pH 8, 37 °C; Km(O-Phospho-L-homoserine) 0.0005 M, concentration(Pyridoxal phosphate) 0.0001 M, Vmax 0.000155 mol s^-1 g^-1, concentration(unknown compound) 0.001 mg/ml, kcat 7.333 s^-1
  - forward direction; inhibited by O-Phospho-4-hydroxy-L-threonine; cofactor Pyridoxal phosphate; rate law Competitive inhibition; recombinant; pH 8, 37 °C; concentration(O-Phospho-L-homoserine) 0.005 M, concentration(Pyridoxal phosphate) 0.0001 M, Ki(O-Phospho-4-hydroxy-L-threonine) 5e-05 M
  - forward direction; inhibited by L-2,3-Methanohomoserine phosphate; cofactor Pyridoxal phosphate; rate law Competitive inhibition; recombinant; pH 8, 37 °C; concentration(Pyridoxal phosphate) 0.0001 M, concentration(O-Phospho-L-homoserine) 0.005 M, Ki(L-2,3-Methanohomoserine phosphate) 1e-05 M
  - forward direction; inhibited by L-2-Amino-3-[(phosphonomethyl)thio]propanoic acid; cofactor Pyridoxal phosphate; rate law Competitive inhibition; recombinant; pH 8, 37 °C; concentration(O-Phospho-L-homoserine) 0.005 M, Ki(L-2-Amino-3-[(phosphonomethyl)thio]propanoic acid) 1.1e-05 M, Kd(L-2-Amino-3-[(phosphonomethyl)thio]propanoic acid) 1.5e-05 M, concentration(Pyridoxal phosphate) 0.0001 M
  - forward direction; inhibited by 2-Amino-3-[(phosphonomethyl)amino]propanoic acid; cofactor Pyridoxal phosphate; rate law Irreversible Inhibition; recombinant; pH 8, 37 °C; concentration(O-Phospho-L-homoserine) 0.005 M, concentration(Pyridoxal phosphate) 0.0001 M, kinact 0.024 s^-1, Ki(2-Amino-3-[(phosphonomethyl)amino]propanoic acid) 5.7e-05 M
  - forward direction; inhibited by (Z)-2-Amino-5-phosphono-3-pentenoic acid; cofactor Pyridoxal phosphate; rate law Irreversible Inhibition; recombinant; pH 8, 37 °C; kinact 0.025 s^-1, concentration(O-Phospho-L-homoserine) 0.005 M, Ki((Z)-2-Amino-5-phosphono-3-pentenoic acid) 0.0001 M, concentration(Pyridoxal phosphate) 0.0001 M
  - forward direction; inhibited by (E)-2-Amino-5-phosphono-3-pentenoic acid; cofactor Pyridoxal phosphate; rate law Irreversible Inhibition; recombinant; pH 8, 37 °C; kinact 0.004167 s^-1, concentration(Pyridoxal phosphate) 0.0001 M, Ki((E)-2-Amino-5-phosphono-3-pentenoic acid) 0.0004 M, concentration(O-Phospho-L-homoserine) 0.005 M
  - forward direction; inhibited by (E)-2-Amino-5-phosphono-4-pentenoic acid; cofactor Pyridoxal phosphate; rate law Competitive inhibition; recombinant; pH 8, 37 °C; concentration(Pyridoxal phosphate) 0.0001 M, concentration(O-Phospho-L-homoserine) 0.005 M, Ki((E)-2-Amino-5-phosphono-4-pentenoic acid) 0.00054 M

Reaction: H2O + O-Phospho-L-homoserine <-> Phosphate + L-Threonine (SABIO-RK)